RHEA:38967: an N-acylsphing-4-enine(in) + ATP + H2O = an N-acylsphing-4-enine(out) + ADP + phosphate + H(+)

Left side:
- an N-acylsphing-4-enine [N-acylsphingosine] (inside): CHEBI:52639; formula C19H36NO3R, charge 0; SMILES [1*]C(=O)N[C@@H](CO)[C@H](O)/C=C/CCCCCCCCCCCCC
- ATP [ATP(4−)]: CHEBI:30616; formula C10H12N5O13P3, charge -4; SMILES Nc1ncnc2c1ncn2[C@@H]1O[C@H](COP(=O)([O-])OP(=O)([O-])OP(=O)([O-])[O-])[C@@H](O)[C@H]1O
- H2O [water]: CHEBI:15377; formula H2O, charge 0; SMILES O
Right side:
- an N-acylsphing-4-enine [N-acylsphingosine] (outside): CHEBI:52639; formula C19H36NO3R, charge 0; SMILES [1*]C(=O)N[C@@H](CO)[C@H](O)/C=C/CCCCCCCCCCCCC
- ADP [ADP(3−)]: CHEBI:456216; formula C10H12N5O10P2, charge -3; SMILES Nc1ncnc2c1ncn2[C@@H]1O[C@H](COP(=O)([O-])OP(=O)([O-])[O-])[C@@H](O)[C@H]1O
- phosphate [hydrogenphosphate]: CHEBI:43474; formula HO4P, charge -2; SMILES O=P([O-])([O-])O
- H(+) [hydron]: CHEBI:15378; formula H, charge 1; SMILES [H+]
Reaction SMILES (left to right): [1*]C(=O)N[C@@H](CO)[C@H](O)/C=C/CCCCCCCCCCCCC.NC1=NC=NC2=C1N=CN2[C@@H]1O[C@H](COP(=O)([O-])OP(=O)([O-])OP(=O)([O-])[O-])[C@@H](O)[C@H]1O.[H]O[H]>>[1*]C(=O)N[C@@H](CO)[C@H](O)/C=C/CCCCCCCCCCCCC.NC1=NC=NC2=C1N=CN2[C@@H]1O[C@H](COP(=O)([O-])OP(=O)([O-])[O-])[C@@H](O)[C@H]1O.O=P([O-])([O-])O.[H+]
Status: approved, transport across a membrane, chemically balanced.
Specific form of: a ceramide(in) + ATP + H2O = a ceramide(out) + ADP + phosphate + H(+) (RHEA:50376)

Literature: PMID:14685229
